Type: protein
Organism: Homo sapiens

Targets:
- [this protein] is a component of Endoplasmic reticulum membrane complex, EMC8 variant (complex). PMID 32439656
- [this protein] is a component of Endoplasmic reticulum membrane complex- EMC9 variant (complex). PMID 32439656

Regulator: EMC4
Identifier: Q5J8M3
Protein name: ER membrane protein complex subunit 4